A biochemical reaction

[Equation]
Quinine + [Reduced NADPH---hemoprotein reductase] + Oxygen <=> 3-Hydroxyquinine + [Oxidized NADPH---hemoprotein reductase] + H2O

[Compounds]
* H2O (C00001, H2O)
* Oxygen (C00007, O2)
* [Reduced NADPH---hemoprotein reductase] (C03024)
* [Oxidized NADPH---hemoprotein reductase] (C03161)
* Quinine (C06526, C20H24N2O2)
* 3-Hydroxyquinine (C07344, C20H24N2O3)

[Substrate-product pairs]
* Quinine / 3-Hydroxyquinine (RC01459)

The reaction described above: quinine,[reduced NADPH---hemoprotein reductase]:oxygen oxidoreductase
KEGG reaction R05727

[Enzymes]
* quinine 3-monooxygenase (EC 1.14.14.55)

[Orthologs]
* cytochrome P450 family 3 subfamily A4 (CYP3A4, K17689): human CYP3A4

[Cross-references]
* RHEA: 20152
